Recon3D: Protein formation
Organism: Homo sapiens
2 reactions.

reaction | equation | compartment | EC | gene rule | PMID
PROTEIN BS | 0.386 L-Glutamate + 0.359 L-Aspartate + 0.6 L-Alanine + 0.2881 L-Asparagine + 0.145 L-Cysteine + 0.322 L-Glutamine + 0.538 Glycine + 0.43 L-Serine + 0.386 L-Threonine + 0.57 L-Lysine + 0.377 L-Arginine + 0.138 L-Methionine + 0.143 L-Histidine + 0.182 L-Tyrosine + 0.324 L-Isoleucine + 0.564 L-Leucine + 0.044 L-Tryptophan + 0.219 L-Phenylalanine + 0.313 L-Proline + 0.416 L-Valine → protein | cytosol | - | - | -
Boundary reactions, cytosol, leaves the system: protein.